Relations of Homo sapiens GPI in HumanCyc, through Pathway Commons
These relations were computed from reaction records, so a cited paper may support only one of the underlying steps.

GPI catalyses a step that follows the step catalysed by PFKFB1 [PMID 819039, 2241164, 7574501, 7989588, 8119488, 8530082 and 11 more]; PFKFB2 [PMID 819039, 2241164, 8530082, 11069105, 19064002]; PFKFB3 [PMID 819039, 2241164, 8530082, 17499765, 19064002]; PFKFB4 [PMID 819039, 2241164, 8530082, 8830046, 19064002]; TALDO1 [PMID 819039, 2241164, 7989588, 8300619, 8530082, 10869557 and 4 more]; TIGAR [PMID 819039, 7574501, 7989588, 8119488, 10329961, 11029283 and 7 more]; TKT [PMID 819039, 2241164, 7989588, 8419340, 8530082, 9357955 and 3 more]; TKTL1 [PMID 819039]; TKTL2 [PMID 819039, 2241164, 8530082, 19064002].
GPI catalyses a step that precedes the step catalysed by PFKFB1 [PMID 819039, 2241164, 8530082, 12379646, 19064002]; PFKFB2 [PMID 819039, 2241164, 8530082, 11069105, 19064002]; PFKFB3 [PMID 819039, 2241164, 8530082, 17499765, 19064002]; PFKFB4 [PMID 819039, 2241164, 8530082, 8830046, 19064002].